ARG1-arginine-immune suppression-fatigue pathway
Altered Cd8+ T lymphocyte Response Triggered by Arginase 1: Implication for Fatigue Intensification during Localized Radiation Therapy in Prostate Cancer Patients. Leorey N Saligan, et al. Neuropsychiatry (London). 2018;8(4):1249-1262. PMC6198670, F5

Schematic representation of ARG1-arginine-immune suppression-fatigue pathway. EBRT induces the increase in arginase 1 at transcriptional level (ARG1) or the increase in arginase accumulation; arginase 1 is the key enzyme to catalyzes arginine and can lead to deficiency or depletion of arginine at cellular or plasma level. The latter results subsequently in the suppression of T lymphocytes by down-regulation of the expression CD8, CCR7, CD27, CD28 and CD3, which are essential to lymphocyte activation, differentiation, proliferation and survival. Arginine deficiency induced T lymphocyte suppression plays a central role in immune response associated chronic fatigue syndrome. Therefore, it is reasonable to hypothesize that EBRT-related changes in the arginine metabolism pathway by triggering the arginase 1 activity lead to the subsequent reciprocal interplay of arginine deficiency and suppression of T cell mediated immunity response, which may play the important role in the initial fatigue development and intensification in these cancer patients undergoing radiation therapy.

Text mining of the figure suggests these Homo sapiens genes: IL13, IL4, ARG1, CD27, CD28, CCR7
Text mining of the figure suggests these Mus musculus genes: Il13, Il4, Arg1, Cd27, Cd28, Ccr7
